Curated chemical-gene interactions, Comparative Toxicogenomics Database
Organism: Sus scrofa

The compound results in decreased activity of protein:
- ANPEP (PMID 17109655)

Interactions in context:
- Edetic Acid promotes the reaction [the compound results in decreased activity of ANPEP protein] (PMID 17109655)
- the compound inhibits the reaction [ENPEP protein results in increased hydrolysis of Aspartame] (PMID 8141778)

Compound: 1,10-phenanthroline (MeSH C025205)
